Causal activity model. Organism: Homo sapiens.

1. protein serine/threonine kinase activity, enabled by PINK1 [direct assay: PMID 14607334]
   input: ARHGAP26 [PMID 38081847]
   occurs in: mitochondrion [PMID 15087508]
   part of: mitophagy [PMID 38081847]
   directly positively regulates (+) step 2 (ARHGAP26 protein-macromolecule adaptor activity) [direct assay: PMID 14607334]

2. protein-macromolecule adaptor activity, enabled by ARHGAP26 [direct assay: PMID 38081847]
   input: ABI2 [PMID 38081847]
   occurs in: mitochondrion [PMID 38081847]
   part of: mitophagy [PMID 38081847]
   directly positively regulates (+) step 3 (ABI2 cytoskeletal adaptor activity) [direct assay: PMID 38081847]

3. cytoskeletal adaptor activity, enabled by ABI2 [author statement supported by traceable reference: PMID 12011975]
   occurs in: cytoplasm [PMID 8649853]
   part of: mitophagy [PMID 38081847]

Gene products: ABI2, ARHGAP26, PINK1

Model: PINK1 role in mitophagy (Human)